A lipid-related gene of Macaca mulatta (LIPID MAPS Proteome Database).

Name of this entry: SGK3, serum/glucocorticoid regulated kinase family, member 3 (Macaca mulatta).